YLR278C (SGD:S000004268)
GO-CAM causal activity model. Organism: Saccharomyces cerevisiae S288C.

Annotated activities:
- YLR278C has zinc ion binding [automatically integrated combinatorial: PMID 30358795]